Organism: Colwellia psychrerythraea (strain 34H / ATCC BAA-681) (Vibrio psychroerythus)

Sub-pathway: UMP from uracil
Step 1 of 1: Uracil phosphoribosyltransferase, gene upp (CPS_4319), UniProt Q47W53, EC 2.4.2.9
  UMP + diphosphate = 5-phospho-alpha-D-ribose 1-diphosphate + uracil [RHEA:13017]
  Cofactors: Mg(2+)
  Regulation: Allosterically activated by GTP.
  Evidence for the pathway: by sequence model

Pathway: UMP biosynthesis via salvage pathway (pyrimidine metabolism) in Colwellia psychrerythraea (strain 34H / ATCC BAA-681) (Vibrio psychroerythus).
